MNXR118819: reaction in the MetaNetX namespace

Reaction: S-adenosyl-L-homocysteine + 2 H(+) + nevadensin = pilosin + S-adenosyl-L-methionine
Mass and charge balanced.
Compounds:
- S-adenosyl-L-homocysteine (MNXM1102167; chebi:57856), C14H20N6O5S, charge 0, SMILES NC1=NC=NC2=C1N=CN2[C@@H]1O[C@H](CSCC[C@H]([NH3+])C(=O)[O-])[C@@H](O)[C@H]1O
- H(+) (MNXM1; mnx:PROTON), H, charge 1, SMILES [H+]
- nevadensin (MNXM64528; chebi:192756), C18H15O7, charge -1, SMILES COC1=CC=C(C2=CC(=O)C3=C(O2)C(OC)=C([O-])C(OC)=C3O)C=C1
- pilosin (MNXM129692; chebi:174456), C17H14O7, charge 0, SMILES COC1=CC=C(C2=CC(=O)C3=C(O2)C(O)=C(O)C(OC)=C3O)C=C1
- S-adenosyl-L-methionine (MNXM1363767; chebi:59789), C15H23N6O5S, charge 1, SMILES C[S+](CC[C@H]([NH3+])C(=O)[O-])C[C@H]1O[C@@H](N2C=NC3=C2N=CN=C3N)[C@H](O)[C@@H]1O
EC numbers: 2.1.1

The same reaction in each source database:
- MetaCyc RXN-14635: S-adenosyl-L-methionine + pilosin => H+ + S-adenosyl-L-homocysteine + nevadensin
- ModelSEED rxn40822: S-Adenosyl-L-methionine + 4H-1-benzopyran-4-one, 5,7,8-trihydroxy-6-methoxy-2-(4-methoxyphenyl)- = S-Adenosyl-homocysteine + 2 H+ + Nevadensin
